Organism: Homo sapiens
Category: Drug Action

Compounds and other labels in the diagram:
Cinnarizine

Pathway: Cinnarizine Drug Metabolism Action Pathway (PW144685)